# Targets of SFL1

Organism: Saccharomyces cerevisiae S288C
Source: Saccharomyces Genome Database

Repressed targets (1):
- FLO11 (YIR019C), Flo11p: nucleic acid binding, pseudohyphal growth

Regulator gene: YOR140W, Sfl1p
